One subsystem of Curated model of A. baumannii AB5075 (BioModels MODEL2406250009), a genome-scale metabolic model of Acinetobacter baumannii AB5075: 2 reactions and 6 genes.
The model assigns no subsystems; reactions are grouped by the KEGG pathway of their KEGG reaction, so a group may be only a fragment of its pathway.

- NAD+ + Prephenate => 3-(4-Hydroxyphenyl)pyruvate + CO2 + NADH in the cytosol. Prephenate dehydrogenase (EC 1.3.1.12), encoded by ABUW_1366.
- 2-Oxoglutarate + L-Tyrosine <=> 3-(4-Hydroxyphenyl)pyruvate + L-Glutamate in the cytosol. Tyrosine transaminase (EC 2.6.1.1, 2.6.1.5, 2.6.1.57, 2.6.1.9), encoded by ABUW_1715 or ABUW_0202 or ABUW_0110 or ABUW_1043 or ABUW_3810.

Subsystem: Novobiocin biosynthesis